MNXR122741: octaprenyldihydroxybenzoate methyltransferase

Reaction: 4-hydroxy-3-methoxy-5-(all-trans-octaprenyl)benzoate + S-adenosyl-L-homocysteine + H(+) = S-adenosyl-L-methionine + 3,4-dihydroxy-5-(all-trans-octaprenyl)benzoate
Mass and charge balanced.
Compounds:
- 4-hydroxy-3-methoxy-5-(all-trans-octaprenyl)benzoate (MNXM10058; chebi:84456), C48H71O4, charge -1, SMILES COC1=C(O)C(C/C=C(\C)CC/C=C(\C)CC/C=C(\C)CC/C=C(\C)CC/C=C(\C)CC/C=C(\C)CC/C=C(\C)CCC=C(C)C)=CC(C(=O)[O-])=C1
- S-adenosyl-L-homocysteine (MNXM1102167; chebi:57856), C14H20N6O5S, charge 0, SMILES NC1=NC=NC2=C1N=CN2[C@@H]1O[C@H](CSCC[C@H]([NH3+])C(=O)[O-])[C@@H](O)[C@H]1O
- H(+) (MNXM1; mnx:PROTON), H, charge 1, SMILES [H+]
- S-adenosyl-L-methionine (MNXM1363767; chebi:59789), C15H23N6O5S, charge 1, SMILES C[S+](CC[C@H]([NH3+])C(=O)[O-])C[C@H]1O[C@@H](N2C=NC3=C2N=CN=C3N)[C@H](O)[C@@H]1O
- 3,4-dihydroxy-5-(all-trans-octaprenyl)benzoate (MNXM9953; chebi:84452), C47H69O4, charge -1, SMILES CC(C)=CCC/C(C)=C/CC/C(C)=C/CC/C(C)=C/CC/C(C)=C/CC/C(C)=C/CC/C(C)=C/CC/C(C)=C/CC1=CC(C(=O)[O-])=CC(O)=C1O
EC numbers: 2.1.1.114 (polyprenyldihydroxybenzoate methyltransferase)

The same reaction in each source database:
- MetaCyc RXN-9280 (octaprenyldihydroxybenzoate methyltransferase; 3-octaprenyl-4,5-dihydroxybenzoate methyltransferase): S-adenosyl-L-methionine + 3,4-dihydroxy-5-all-trans-octaprenylbenzoate => H+ + 3-methoxy-4-hydroxy-5-all-trans-octaprenylbenzoate + S-adenosyl-L-homocysteine
- Rhea 44484: 3,4-dihydroxy-5-(all-trans-octaprenyl)benzoate + S-adenosyl-L-methionine = 4-hydroxy-3-methoxy-5-(all-trans-octaprenyl)benzoate + S-adenosyl-L-homocysteine + H(+)
- ModelSEED rxn22114 (3-octaprenyl-4,5-dihydroxybenzoate methyltransferase; RXN-9280.c; octaprenyldihydroxybenzoate methyltransferase): S-Adenosyl-L-methionine + 3,4-dihydroxy-5-all-trans-octaprenylbenzoate = S-Adenosyl-homocysteine + H+ + 3-(3,7,11,15,19,23-octamethyltetracosa-2,6,10,14,18,22-hexaenyl) -4-hydroxy-5-methoxy-benzoic acid
